Pathway figure: SOX2-expressing tumor cells as potential therapeutic targets
Paper: SOX2 in cancer stemness: tumor malignancy and therapeutic potentials. Mahfuz Al Mamun, et al. J Mol Cell Biol. 2020 Feb;12(2):85-98. PMC7109607, Figure 3
Text mining of the figure suggests these Homo sapiens genes: SOX2, SHH, APC

Caption: SOX2-expressing tumor cells as potential therapeutic targets. (A) Anti-mitotic chemotherapy (e.g. cytarabine) and sonic hedgehog (SHH) pathway inhibitor (e.g. vismodegib) fail to kill SOX2+ MPCs and cause CSC-mediated clinical relapse (left). Mithramycin, a highly effective drug against SOX2+ mouse and human SHH medulloblastoma cells, can target SOX2+ MPCs in vitro and stop tumor regrowth (right). (B) In LSCC, SOX2 is overexpressed due to copy number gain at 3q26.33. LSD1 is highly expressed in SOX2+ LSCC cells. Inhibition of LSD1 expression by LSD1 inhibitors effectively reduces SOX2 expression, thereby suppressing generation of CSCs and oncogenic potentiality of SOX2-dependent lineage-specific survival in SOX2+ tumors. (C) Potentiality of vaccine development targeting SOX2 in NSCLC patients. About 50% NSCLC patients could elicit SOX2-specific CD8+ T cell immune responses while the remaining 50% patients could not. SOX2-specific immune responses are amplified upon administration of anti-PD-1 immunotherapy to patients with SOX2-specific CD8+ T cells, thus, leading to the tumor regression. The rest of the patients lacking SOX2-specific T lymphocytes fail to respond to anti-PD-1 immunotherapy, resulting in disease relapse, and thus can constitute ideal candidates for SOX2-targeting vaccines. APC, antigen presenting cell; MHC, major histopatibility complex; TCR, T cell receptor.
